MAGED2: innate immunity interactions
Curated in InnateDB. Organism: Homo sapiens.

- RNF2 (RING1B) physically associates with MAGED2 (physical association). coimmunoprecipitation, epithelial cell, prostate gland, PMID 24457600